Pathway: gluconeogenesis
Organism: Dehalococcoides mccartyi (strain ATCC BAA-2266 / KCTC 15142 / 195) (Dehalococcoides ethenogenes (strain 195))

Class: Carbohydrate biosynthesis

Member: Triosephosphate isomerase, gene tpiA (DET0742), UniProt Q3Z8H2, EC 5.3.1.1
  D-glyceraldehyde 3-phosphate = dihydroxyacetone phosphate [RHEA:18585]
  Location: Cytoplasm
  Function: Involved in the gluconeogenesis. Catalyzes stereospecifically the conversion of dihydroxyacetone phosphate (DHAP) to D-glyceraldehyde-3-phosphate (G3P).
  Evidence for the pathway: by sequence model
